ArsR2 regulon
Desulfovibrio desulfuricans G20, RegPrecise 3

Biological process: Arsenic resistance
Regulator family: ArsR
Regulator locus tag: Dde_4055
Regulog: ArsR2 - Desulfovibrionales
Regulator type: Transcription factor
Regulation mode: repressor
Size: 4 genes in 1 operons
Method: comparative genomics reconstruction; positions are relative to the first gene's start codon

Regulated operons:
Operon Dde_2790-arsB-arsC-1-arsC-2
  Site: ATTTTGATGACACTCAAAAT at -143 (score 5.6)
  Dde_2790: hypothetical protein
  arsB (Dde_2791): Arsenical-resistance protein ACR3
  arsC-1 (Dde_2792): Arsenate reductase (EC 1.20.4.1)
  arsC-2 (Dde_2793): Arsenate reductase
